Diagram for the mechanism underlying the resistance to 5FU in 5FU-resistant cells
The inhibition of thymidine phosphorylase can reverse acquired 5FU-resistance in gastric cancer cells. Ryutaro Mori, et al. Gastric Cancer. 2019;22(3):497-505. PMC6476841, F6

Diagram for the mechanism underlying the resistance to 5FU in 5FU-resistant cells. 5FU is activated only through the OPRT–RR pathway in both cell lines, and in 5FU-resistant cells, FdUMP is reduced through the TP–TK pathway
